# paromamine D-xylosyltransferase
KEGG ortholog K20589
Symbol: genM2, gtmE, gntD
EC: 2.4.2.-

Reactions catalysed
- UDP-D-xylose + Paromamine <=> UDP + Gentamicin A2 (R11289)

Pathways
- Neomycin, kanamycin and gentamicin biosynthesis (map00524)
- Biosynthesis of secondary metabolites (map01110)

Cross-references
- COG: COG0438
- CAZy: GT4

References
- Park JW et al. Genetic dissection of the biosynthetic route to gentamicin A2 by heterologous expression of its minimal gene set. Proc Natl Acad Sci U S A 105:8399-404 (2008) doi:10.1073/pnas.0803164105
